# endophilin-B2
KEGG ortholog K21269
Symbol: SH3GLB2

## Pathways
Endocytosis (map04144)

## Functional classification
KEGG Orthology (KO) > Brite Hierarchies > Protein families: genetic information processing > Membrane trafficking
Membrane trafficking > Endocytosis > Clathrin-mediated endocytosis > Others

## Genes in model organisms
Homo sapiens (human): SH3GLB2
Mus musculus (house mouse): Sh3glb2
Rattus norvegicus (rat): Sh3glb2
Danio rerio (zebrafish): sh3glb2b, sh3glb2a

## Cross-references
TC: 8.A.34.1

## References
Pierrat B et al. SH3GLB, a new endophilin-related protein family featuring an SH3 domain. Genomics 71:222-34 (2001) doi:10.1006/geno.2000.6378
Soubeyran P et al. Cbl-CIN85-endophilin complex mediates ligand-induced downregulation of EGF receptors. Nature 416:183-7 (2002) doi:10.1038/416183a
